Fosl2 mouse PMID:24464219
Organism: Mus musculus
Type: Gene Ontology causal activity model

Activities:
1. activity of Fosl2 [PMID 24464219]
   occurs in: adipocyte [PMID 24464219]
   is causally upstream of or within homeostasis of number of cells within a tissue [PMID 24464219]
2. activity of Fosl2 [PMID 24464219]
   is causally upstream of or within fat cell differentiation [PMID 24464219]
3. activity of Fosl2 [PMID 24464219]
   is causally upstream of or within fat cell apoptotic process [PMID 24464219]
4. activity of Fosl2 [PMID 24464219]
   is causally upstream of or within fat pad development [PMID 24464219]
5. activity of Fosl2 [PMID 24464219]
   is causally upstream of or within multicellular organism growth [PMID 24464219]
6. activity of Fosl2 [PMID 24464219]
   is causally upstream of or within gene expression [PMID 24464219]
7. RNA polymerase II cis-regulatory region sequence-specific DNA binding, enabled by Fosl2 [PMID 24464219]

Gene products: Fosl2